Sus1p binds widely to transcribed genes
Organism: Saccharomyces cerevisiae S288C
Type: Gene Ontology causal activity model

Activities:
1. chromatin binding, enabled by SUS1 [direct assay: PMID 29598828]
   occurs in: SAGA complex [PMID 14718168]
   part of: positive regulation of transcription by RNA polymerase II [PMID 14718168]

Gene products: SUS1